YdcR regulon
Escherichia coli str. K-12 substr. MG1655, RegPrecise 3

Regulator family: GntR/MocR
Regulator locus tag: b1439
Regulog: YdcR - Enterobacteriales
Regulator type: Transcription factor
Size: 1 genes in 1 operons
Method: comparative genomics reconstruction; positions are relative to the first gene's start codon

Regulated operons:
- PF10777. Site: AACTGTTATGCAAAA-(9)-ATCTGTTACTTCCCC at -103 (score 6.8). Genes: PF10777 (b0458): Extracytoplasmic function sigma factor YlaC.
